# Oxsr1 (oxidative stress responsive kinase 1)

Organism: Rattus norvegicus
Source: PhosphoSitePlus kinase-substrate dataset
Notation: residue and position, then seven residues on each side, with modifiable residues in lower case

Substrates (2):
- Pak1 (p21 (RAC1) activated kinase 1): T84 LPSDFEHtIHVGFDA in PBD (in vitro, human kinase)
- Slc12a3 (solute carrier family 12 member 3): T58 LRtFGYNtIDVVPAY in AA_permease_N (in vitro)
